Reaction: Tyrosyl-Tyrosine (MNXM744969) + H2O (WATER) = 2 L-tyrosine (MNXM76)
Mass and charge balanced.

The same reaction in each source database:
- BiGG: 2 L-Tyrosine = H2O H2O + Tyrosyl-Tyrosine
- VMH: Water + Tyrosyl-Tyrosine => 2 L-tyrosine

Names: Metabolism (Formation/Degradation) of Tyrtyr

Source identifiers: BiGG TYRTYRr, VMH TYRTYRr
MetaNetX MNXR163153
